ML 7
Bos taurus, Comparative Toxicogenomics Database, MeSH C070571

ML 7 results in decreased activity of protein:
- EDN1 (PMID 15939040)
- MYLK (PMID 9572834)

Interactions in context:
- ML 7 inhibits the reaction [Oxygen deficiency results in increased expression of MYL9 protein modified form] (PMID 17419808)
- ML 7 inhibits the reaction [Carbachol results in increased phosphorylation of MYLK protein] (PMID 15939040)
- [ML 7 results in decreased activity of MYLK protein] inhibits the reaction [TNF protein affects the localization of RELA protein] (PMID 15526279)
- [ML 7 results in decreased activity of MYLK protein] inhibits the reaction [TNF protein results in increased activity of RELA protein] (PMID 15526279)
- [ML 7 results in decreased activity of MYLK protein] inhibits the reaction [TNF protein results in increased degradation of NFKBIA protein] (PMID 15526279)
- [ML 7 results in decreased activity of MYLK protein] inhibits the reaction [TNF protein results in increased expression of SELE mRNA] (PMID 15526279)
